Action_potential
Type: phenotype
Organism: Homo sapiens
Identifier: SIGNOR-PH82

Curated causal relations that act on it:
- CACNA1G (Voltage-dependent T-type calcium channel subunit alpha-1G) up-regulates Action_potential (phenotype).
  Evidence (PMID 33393208; Mus musculus): Adult hippocampal neurogenesis plays an important role in neuronal plasticity and maintenance in mammals. Low-threshold voltage-gated T-type calcium channels produce calcium spikes that increase fast action potentials in newborn cells in the hippocampal dentate gyrus (DG)
- SCN10A (Sodium channel protein type 10 subunit alpha) up-regulates Action_potential (phenotype) (indirect).
  Evidence (PMID 26043074; Homo sapiens): The expression of voltage-gated sodium channels (NaVs) is a key feature for initiation and conduction of action potentials in excitable tissues and cells such as cardiac and skeletal muscle and neurons.
- SCN11A (Sodium channel protein type 11 subunit alpha) up-regulates Action_potential (phenotype) (indirect).
  Evidence (PMID 26043074; Homo sapiens): The expression of voltage-gated sodium channels (NaVs) is a key feature for initiation and conduction of action potentials in excitable tissues and cells such as cardiac and skeletal muscle and neurons.
- SCN1A (Sodium channel protein type 1 subunit alpha) up-regulates Action_potential (phenotype) (indirect).
  Evidence (PMID 26043074; Homo sapiens): The expression of voltage-gated sodium channels (NaVs) is a key feature for initiation and conduction of action potentials in excitable tissues and cells such as cardiac and skeletal muscle and neurons.
- SCN2A (Sodium channel protein type 2 subunit alpha) up-regulates Action_potential (phenotype) (indirect).
  Evidence (PMID 26043074; Homo sapiens): The expression of voltage-gated sodium channels (NaVs) is a key feature for initiation and conduction of action potentials in excitable tissues and cells such as cardiac and skeletal muscle and neurons.
- SCN3A (Sodium channel protein type 3 subunit alpha) up-regulates Action_potential (phenotype) (indirect).
  Evidence (PMID 26043074; Homo sapiens): The expression of voltage-gated sodium channels (NaVs) is a key feature for initiation and conduction of action potentials in excitable tissues and cells such as cardiac and skeletal muscle and neurons.
- SCN4A (Sodium channel protein type 4 subunit alpha) up-regulates Action_potential (phenotype) (indirect).
  Evidence (PMID 26043074; Homo sapiens): The expression of voltage-gated sodium channels (NaVs) is a key feature for initiation and conduction of action potentials in excitable tissues and cells such as cardiac and skeletal muscle and neurons.
- SCN5A (Sodium channel protein type 5 subunit alpha) up-regulates Action_potential (phenotype) (indirect).
  Evidence (PMID 26043074; Homo sapiens): The expression of voltage-gated sodium channels (NaVs) is a key feature for initiation and conduction of action potentials in excitable tissues and cells such as cardiac and skeletal muscle and neurons.
- SCN8A (Sodium channel protein type 8 subunit alpha) up-regulates Action_potential (phenotype) (indirect).
  Evidence (PMID 26043074; Homo sapiens): The expression of voltage-gated sodium channels (NaVs) is a key feature for initiation and conduction of action potentials in excitable tissues and cells such as cardiac and skeletal muscle and neurons.
- SCN9A (Sodium channel protein type 9 subunit alpha) up-regulates Action_potential (phenotype) (indirect).
  Evidence (PMID 26043074; Homo sapiens): The expression of voltage-gated sodium channels (NaVs) is a key feature for initiation and conduction of action potentials in excitable tissues and cells such as cardiac and skeletal muscle and neurons.